A biochemical reaction

Equation
6-O-Methyldeacetylisoipecoside + H2O <=> D-Glucose + 6-O-Methyl-N-deacetylisoipecoside aglycon

Compounds
- H2O (C00001, H2O)
- D-Glucose (C00031, C6H12O6)
- 6-O-Methyldeacetylisoipecoside (C21566, C26H35NO11)
- 6-O-Methyl-N-deacetylisoipecoside aglycon (C21583, C20H25NO6)

Substrate-product pairs
- 6-O-Methyldeacetylisoipecoside / 6-O-Methyl-N-deacetylisoipecoside aglycon (RC00049)

Pathways
- Isoquinoline alkaloid biosynthesis (map00950)
- Biosynthesis of secondary metabolites (map01110)

The reaction described above: 6-O-methyldeacetylisoipecoside:beta-glucosidase
KEGG reaction R11682

Enzymes
- ipecoside beta-D-glucosidase (EC 3.2.1.220)
- (EC 3.2.1.-)

Orthologs
- ipecoside beta-D-glucosidase (GLU1, K22092)
